Type: protein
Organism: Homo sapiens

Curated causal relations that act on it:
- prostaglandin E2(1-) (small molecule) up-regulates the activity of [this protein] by chemical activation.
  Evidence (PMID 31160049; Homo sapiens, HEK-293A cell; Ligand-GPCR dataset): Here we systematically quantified ligand-induced interactions between 148 GPCRs and all 11 unique G alpha subunit C-termini. For each receptor, we probed chimeric G alpha subunit activation via a transforming growth factor-alpha (TGF alpha) shedding response in HEK293 cells lacking endogenous Gq/11- and G12/13- signaling.   We defined positive coupling if any member of the subfamily scored LogRAi ≥ -1 and negative coupling if all of the members scored LogRAi < -1 (Figure 3A-B). ROC analysis gives AUC = 0.78 (Figure S4A) when considering high-confidence known coupling data and suggested a threshold of LogRAi ≥ -1.0 for defining true couplings.   The score associated to this interaction has a LogRAi ≥ -1.0.
- IRX1 (Iroquois-class homeodomain protein IRX-1) represses the expression of [this protein] by transcriptional regulation (indirect).
  Evidence (PMID 20440264; Homo sapiens, SGC-7901 cell): We identified a number of target genes by global microarray analysis after IRX1 transfection combined with real-time PCR and chromatin immunoprecipitation assay.  Downregulation of BDKRB2, PHYHIPL, HIST2H2BE, FGF7, [this protein], NPTX1, EGR1, COL9A3, CUGBP2, DKK3 and BPI was confirmed.

Regulated entity: PTGER1
Identifier: P34995
Protein name: Prostaglandin E2 receptor EP1 subtype